diisodecyl phthalate
Danio rerio, Comparative Toxicogenomics Database, MeSH C042080

Interactions in context:
- diisodecyl phthalate binds to and results in decreased activity of ESR1 protein (PMID 33049310)
- diisodecyl phthalate binds to and results in decreased activity of THRB protein (PMID 33049310)
